carnitine--CoA ligase
Rhea reaction RHEA:55960

Enzyme classification: EC 6.2.1.48, carnitine--CoA ligase
Equation: 4-(trimethylamino)butanoate + ATP + CoA = 4-(trimethylamino)butanoyl-CoA + AMP + diphosphate
Left side:
- 4-(trimethylamino)butanoate [4-(trimethylammonio)butanoate]: CHEBI:16244; formula C7H15NO2, charge 0; SMILES C[N+](C)(C)CCCC(=O)[O-]
- ATP [ATP(4−)]: CHEBI:30616; formula C10H12N5O13P3, charge -4; SMILES Nc1ncnc2c1ncn2[C@@H]1O[C@H](COP(=O)([O-])OP(=O)([O-])OP(=O)([O-])[O-])[C@@H](O)[C@H]1O
- CoA [coenzyme A(4−)]: CHEBI:57287; formula C21H32N7O16P3S, charge -4; SMILES CC(C)(COP(=O)([O-])OP(=O)([O-])OC[C@H]1O[C@@H](n2cnc3c(N)ncnc32)[C@H](O)[C@@H]1OP(=O)([O-])[O-])[C@@H](O)C(=O)NCCC(=O)NCCS
Right side:
- 4-(trimethylamino)butanoyl-CoA [γ-butyrobetainyl-CoA(3−)]: CHEBI:61513; formula C28H46N8O17P3S, charge -3; SMILES CC(C)(COP(=O)([O-])OP(=O)([O-])OC[C@H]1O[C@@H](n2cnc3c(N)ncnc32)[C@H](O)[C@@H]1OP(=O)([O-])[O-])[C@@H](O)C(=O)NCCC(=O)NCCSC(=O)CCC[N+](C)(C)C
- AMP [adenosine 5'-monophosphate(2−)]: CHEBI:456215; formula C10H12N5O7P, charge -2; SMILES Nc1ncnc2c1ncn2[C@@H]1O[C@H](COP(=O)([O-])[O-])[C@@H](O)[C@H]1O
- diphosphate [diphosphate(3−)]: CHEBI:33019; formula HO7P2, charge -3; SMILES O=P([O-])([O-])OP(=O)([O-])O
Reaction SMILES (left to right): C[N+](C)(C)CCCC(=O)[O-].NC1=NC=NC2=C1N=CN2[C@@H]1O[C@H](COP(=O)([O-])OP(=O)([O-])OP(=O)([O-])[O-])[C@@H](O)[C@H]1O.CC(C)(COP(=O)([O-])OP(=O)([O-])OC[C@H]1O[C@@H](N2C=NC3=C2N=CN=C3N)[C@H](O)[C@@H]1OP(=O)([O-])[O-])[C@@H](O)C(=O)NCCC(=O)NCCS>>CC(C)(COP(=O)([O-])OP(=O)([O-])OC[C@H]1O[C@@H](N2C=NC3=C2N=CN=C3N)[C@H](O)[C@@H]1OP(=O)([O-])[O-])[C@@H](O)C(=O)NCCC(=O)NCCSC(=O)CCC[N+](C)(C)C.NC1=NC=NC2=C1N=CN2[C@@H]1O[C@H](COP(=O)([O-])[O-])[C@@H](O)[C@H]1O.O=P([O-])([O-])OP(=O)([O-])O
Status: approved, chemically balanced.
Gene Ontology function: GO:0051109 crotonobetaine-CoA ligase activity

Enzymes curated in Swiss-Prot (43 proteins, 43 organisms):
- Escherichia coli (strain K12): caiC, Crotonobetaine/carnitine--CoA ligase (P31552; experimental; PMID:18266698)
- Citrobacter koseri (strain ATCC BAA-895 / CDC 4225-83 / SGSC4696): caiC, Crotonobetaine/carnitine--CoA ligase (A8ALR6; by sequence model)
- Escherichia coli (strain 55989 / EAEC): caiC, Crotonobetaine/carnitine--CoA ligase (B7L4G0; by sequence model)
- Escherichia coli (strain ATCC 8739 / DSM 1576 / NBRC 3972 / NCIMB 8545 / WDCM 00012 / Crooks): caiC, Crotonobetaine/carnitine--CoA ligase (B1IRD9; by sequence model)
- Escherichia coli (strain K12 / DH10B): caiC, Crotonobetaine/carnitine--CoA ligase (B1XBG2; by sequence model)
- Escherichia coli (strain K12 / MC4100 / BW2952): caiC, Crotonobetaine/carnitine--CoA ligase (C4ZPW3; by sequence model)
- Escherichia coli (strain SE11): caiC, Crotonobetaine/carnitine--CoA ligase (B6HYY8; by sequence model)
- Escherichia coli (strain SMS-3-5 / SECEC): caiC, Crotonobetaine/carnitine--CoA ligase (B1LFX0; by sequence model)
- Escherichia coli (strain UTI89 / UPEC): caiC, Crotonobetaine/carnitine--CoA ligase (Q1RGG1; by sequence model)
- Escherichia coli O127:H6 (strain E2348/69 / EPEC): caiC, Crotonobetaine/carnitine--CoA ligase (B7UI83; by sequence model)
- Escherichia coli O139:H28 (strain E24377A / ETEC): caiC, Crotonobetaine/carnitine--CoA ligase (A7ZHC8; by sequence model)
- Escherichia coli O157:H7: caiC, Crotonobetaine/carnitine--CoA ligase (Q8XA34; by sequence model)
- Escherichia coli O157:H7 (strain EC4115 / EHEC): caiC, Crotonobetaine/carnitine--CoA ligase (B5YYD1; by sequence model)
- Escherichia coli O17:K52:H18 (strain UMN026 / ExPEC): caiC, Crotonobetaine/carnitine--CoA ligase (B7N7R2; by sequence model)
- Escherichia coli O1:K1 / APEC: caiC, Crotonobetaine/carnitine--CoA ligase (A1A787; by sequence model)
- Escherichia coli O45:K1 (strain S88 / ExPEC): caiC, Crotonobetaine/carnitine--CoA ligase (B7MAG0; by sequence model)
- Escherichia coli O6:H1 (strain CFT073 / ATCC 700928 / UPEC): caiC, Crotonobetaine/carnitine--CoA ligase (Q8FLA5; by sequence model)
- Escherichia coli O6:K15:H31 (strain 536 / UPEC): caiC, Crotonobetaine/carnitine--CoA ligase (Q0TLV2; by sequence model)
- Escherichia coli O7:K1 (strain IAI39 / ExPEC): caiC, Crotonobetaine/carnitine--CoA ligase (B7NHE1; by sequence model)
- Escherichia coli O8 (strain IAI1): caiC, Crotonobetaine/carnitine--CoA ligase (B7M0D4; by sequence model)
- Escherichia coli O81 (strain ED1a): caiC, Crotonobetaine/carnitine--CoA ligase (B7MNP4; by sequence model)
- Escherichia coli O9:H4 (strain HS): caiC, Crotonobetaine/carnitine--CoA ligase (A7ZVY7; by sequence model)
- Escherichia fergusonii (strain ATCC 35469 / DSM 13698 / CCUG 18766 / IAM 14443 / JCM 21226 / LMG 7866 / NBRC 102419 / NCTC 12128 / CDC 0568-73): caiC, Crotonobetaine/carnitine--CoA ligase (B7LWM8; by sequence model)
- Proteus mirabilis (strain HI4320): caiC, Crotonobetaine/carnitine--CoA ligase (B4EY25; by sequence model)
- Proteus sp. (strain LE138): caiC, Crotonobetaine/carnitine--CoA ligase (Q8GB18; by sequence model)
- Salmonella agona (strain SL483): caiC, Crotonobetaine/carnitine--CoA ligase (B5F750; by sequence model)
- Salmonella arizonae (strain ATCC BAA-731 / CDC346-86 / RSK2980): caiC, Crotonobetaine/carnitine--CoA ligase (A9MQH7; by sequence model)
- Salmonella choleraesuis (strain SC-B67): caiC, Crotonobetaine/carnitine--CoA ligase (Q57TJ0; by sequence model)
- Salmonella dublin (strain CT_02021853): caiC, Crotonobetaine/carnitine--CoA ligase (B5FHG5; by sequence model)
- Salmonella enteritidis PT4 (strain P125109): caiC, Crotonobetaine/carnitine--CoA ligase (B5R1R0; by sequence model)
- Salmonella heidelberg (strain SL476): caiC, Crotonobetaine/carnitine--CoA ligase (B4TIH0; by sequence model)
- Salmonella newport (strain SL254): caiC, Crotonobetaine/carnitine--CoA ligase (B4T6J6; by sequence model)
- Salmonella paratyphi A (strain AKU_12601): caiC, Crotonobetaine/carnitine--CoA ligase (B5BL55; by sequence model)
- Salmonella paratyphi A (strain ATCC 9150 / SARB42): caiC, Crotonobetaine/carnitine--CoA ligase (Q5PIL0; by sequence model)
- Salmonella paratyphi B (strain ATCC BAA-1250 / SPB7): caiC, Crotonobetaine/carnitine--CoA ligase (A9MYJ6; by sequence model)
- Salmonella paratyphi C (strain RKS4594): caiC, Crotonobetaine/carnitine--CoA ligase (C0Q4L3; by sequence model)
- Salmonella schwarzengrund (strain CVM19633): caiC, Crotonobetaine/carnitine--CoA ligase (B4TWR4; by sequence model)
- Salmonella typhi: caiC, Crotonobetaine/carnitine--CoA ligase (Q8Z9L4; by sequence model)
- Salmonella typhimurium (strain LT2 / SGSC1412 / ATCC 700720): caiC, Crotonobetaine/carnitine--CoA ligase (Q8ZRX4; by sequence model)
- Shigella dysenteriae serotype 1 (strain Sd197): caiC, Crotonobetaine/carnitine--CoA ligase (Q32K60; by sequence model)
- Shigella flexneri: caiC, Crotonobetaine/carnitine--CoA ligase (Q83MG9; by sequence model)
- Shigella flexneri serotype 5b (strain 8401): caiC, Crotonobetaine/carnitine--CoA ligase (Q0T8F7; by sequence model)
- Shigella sonnei (strain Ss046): caiC, Crotonobetaine/carnitine--CoA ligase (Q3Z5X2; by sequence model)

Literature: PMID:18266698
